Organism: Xenopus laevis

Steps in order:

Step 1: Binding
Equation: APC + beta-catenin + Axin + GSK-3 → Axin:APC:beta-catenin:GSK-3 {form 1}
Takes place in: cytosol
Where:
  APC: family of Homo sapiens APC; Caenorhabditis elegans apr-1; Drosophila melanogaster Apc; Xenopus laevis apc.L
  beta-catenin: family of Homo sapiens CTNNB1; Caenorhabditis elegans wrm-1; Drosophila melanogaster arm; Xenopus laevis ctnnb1.L
  Axin: family of Homo sapiens AXIN1, AXIN2; Drosophila melanogaster Axn; Xenopus laevis axin1.L
  GSK-3: any of GSK3B
  Axin:APC:beta-catenin:GSK-3 {form 1} = complex of APC, GSK-3, Axin, beta-catenin
References, PMID: 10073940, 9554852, 15473860, 9556553, 9601641
Followed by: step 2

Step 2: Phosphorylation reaction
Equation: beta-catenin → beta-catenin_p {phosphorylated}
Takes place in: cytosol
Enzyme or catalyst: GSK-3
Where:
  beta-catenin_p: family of Homo sapiens CTNNB1; Caenorhabditis elegans wrm-1; Drosophila melanogaster arm; Xenopus laevis ctnnb1.L
References, PMID: 8666229, 15473860
Followed by: step 3

Step 3: Ubiquitination
Equation: beta-catenin_p {phosphorylated} → beta-catenin_p_Ub {ubiquitinated, phosphorylated}
Takes place in: cytosol
Enzyme or catalyst: SCF ubiquitin ligase complex {form 2}
Where:
  beta-catenin_p_Ub: family of Homo sapiens CTNNB1; Caenorhabditis elegans wrm-1; Drosophila melanogaster arm; Xenopus laevis ctnnb1.L
  SCF ubiquitin ligase complex {form 2} = complex of beta-TrCP, Rbx1, Skp1, Cul1
  beta-TrCP: family of Homo sapiens BTRC; Drosophila melanogaster slmb
  Rbx1: family of Drosophila melanogaster Roc1a
  Skp1: family of Homo sapiens SKP1; Drosophila melanogaster SkpA
  Cul1: family of Homo sapiens CUL1; Drosophila melanogaster Cul1
References, PMID: 10228155, 15473860, 10072378
Followed by: step 4

Step 4: Proteasome degradation
Equation: beta-catenin_p_Ub {ubiquitinated, phosphorylated} → (degraded)
Takes place in: cytosol
Enzyme or catalyst: 26S proteasome
References, PMID: 15473860

Genes (3): apc.L, axin1.L, ctnnb1.L
Homo sapiens genes: APC, AXIN1, AXIN2, BTRC, CTNNB1, CUL1, GSK3B, SKP1
Caenorhabditis elegans genes: apr-1, wrm-1
Drosophila melanogaster genes: Apc, Axn, Cul1, Roc1a, SkpA, arm, slmb

These steps make up the pathway: Beta catenin degradation signaling (Canonical) ( Xenopus axis formation Wnt signaling pathway Diagram )
INOH (Pathway Commons 12) P221; GO: SCF-dependent proteasomal ubiquitin-dependent protein catabolic process (GO:0031146)

References, PMID: 15473860